N-acetylneuraminate degradation in Streptococcus pneumoniae (strain JJA)

Class: Amino-sugar metabolism

Sub-pathway: D-fructose 6-phosphate from N-acetylneuraminate
Step 5 of 5: Glucosamine-6-phosphate deaminase, gene nagB (SPJ_1314), UniProt C1CF03, EC 3.5.99.6
  alpha-D-glucosamine 6-phosphate + H2O = beta-D-fructose 6-phosphate + NH4(+) [RHEA:12172]
  Function: Catalyzes the reversible isomerization-deamination of glucosamine 6-phosphate (GlcN6P) to form fructose 6-phosphate (Fru6P) and ammonium ion.
  Evidence for the pathway: by sequence model
